MNXR184341: reaction in the MetaNetX namespace

Reaction: terpendole G + Reduced flavin + O2 = terpendole B + formate + Flavin + H2O
Not balanced or not checked.
Compounds:
- terpendole G (MNXM1100342; chebi:144401), C28H37NO4, charge 0, SMILES CC(C)(O)[C@@H]1C[C@@H](O)[C@]2(C=O)[C@H](CC[C@@]3(C)[C@H]2CC[C@H]2CC4=C(NC5=CC=CC=C54)[C@@]23C)O1
- Reduced flavin (MNXM728242; seedM:cpd21035), C12H11N4O2*, charge 0, SMILES [*]N1C2=CC(C)=C(C)C=C2NC2C(=O)NC(=O)N=C21
- O2 (MNXM735438; chebi:15379), O2, charge 0, SMILES O=O
- terpendole B (MNXM1100801; metacycM:CPD-17195), C27H35NO3, charge 0, SMILES CC(C)(O)[C@@H]1CC2OC23C2CC[C@H]4CC5=C(NC6=C5C=CC=C6)[C@]4(C)[C@@]2(C)CC[C@@H]3O1
- formate (MNXM39; chebi:15740), CHO2, charge -1, SMILES [H]C(=O)[O-]
- Flavin (MNXM729101; seedM:cpd11630), C12H9N4O2*, charge 0, SMILES [*]N1C2=CC(C)=C(C)C=C2N=C2C(=O)NC(=O)N=C21
- H2O (WATER; mnx:WATER), H2O, charge 0, SMILES [H]O[H]

The same reaction in each source database:
- ModelSEED rxn41970: O2 + Reduced flavin + Terpendole G = H2O + Formate + 2 H+ + Flavin + terpendole B
